Kinetic measurements of one enzymatic reaction
Homo sapiens: ceramidase (EC 3.5.1.23), ACER2 (Q5QJU3). Source: Substrate specificity, membrane topology, and activity regulation of human alkaline ceramidase 2 (ACER2) (PMID 20089856).
  forward direction; activated by Ca2+; rate law Michaelis-Menten; recombinant; pH 9, 37 °C; Km(N-Hexanoyl-D-erythro-sphingosine) 0.0002242 ± 3.751e-05 M, concentration(N-Hexanoyl-D-erythro-sphingosine) 2.5e-05 to 0.0005 M, Vmax/Km(N-Hexanoyl-D-erythro-sphingosine) 3.333e-07 l g^-1 s^-1, concentration(Ca2+) 0.001 M, Vmax 8.4e-11 ± 1.2e-11 mol s^-1 g^-1

Reaction: H2O + N-Hexanoyl-D-erythro-sphingosine <-> Hexanoate + Sphingosine (SABIO-RK)